Pathway figure: Genes involved in the vitamin D pathway
Paper: Asthma and genes encoding components of the vitamin D pathway. Yohan Bossé, et al. Respir Res. 2009;10(1):98-98. PMC2779188, F1
Automatic matches of the figure's words to Homo sapiens gene names (unchecked): VIT, GC, CYP27A1, CYP2R1, VDR, IL10, CD28, IL33R, CD86, CYP24A1

Caption: Genes involved in the vitamin D pathway. Vitamin D3 comes from the diet but is mostly produced in the skin by the photolytic cleavage of 7-dehydrocholesterol. From vitamin D3, two enzymatic activation steps are required to produce the biologically active form of vitamin D [1α,25-(OH)2 D3]. CYP27A1 and CYP2R1 genes encode enzymes with 25-hydroxylase activity that catalyze the C-25 hydroxylation of vitamin D3. A final activation enzyme encoded by CYP27B1 subsequently catalyzes the rate-limiting C-1 hydroxylation step in 1α,25-(OH)2 D3 synthesis. The later enzyme is tightly-regulated in the kidney by calcium homeostatic signals, but also strongly induced by immune inputs (e.g. TLR signaling) in many cells of the immune system [] (not depicted). The active form of vitamin D, 1α,25-(OH)2 D3 (orange triangle), is then transport to vitamin D target cells by the vitamin D binding protein (encoded by the GC locus) or is metabolically inactivated by the 24-hydroxylase enzyme (encoded by the CYP24A1 locus). In vitamin D target cells, 1α,25-(OH)2 D3 translocates to the nucleus and binds to the vitamin D receptor (VDR). The ligand/receptor complex binds vitamin D response element (VDRE) located in the promoter region of target genes. The DNA-bound complex interacts with nuclear coregulators, such as SKIIP [], and alters the rate of gene transcription. Five genes having a VDRE or/and being transcriptionally regulated by vitamin D stimulation are shown (blue square). Genes selected for genotyping in the SLSJ study are circled in blue.
